Organism: Haloferax volcanii (strain ATCC 29605 / DSM 3757 / JCM 8879 / NBRC 14742 / NCIMB 2012 / VKM B-1768 / DS2) (Halobacterium volcanii)

Member: 2-phospho-L-lactate guanylyltransferase, gene cofC (HVO_2202), UniProt D4GVD5, EC 2.7.7.68
  (2S)-2-phospholactate + GTP + H(+) = (2S)-lactyl-2-diphospho-5'-guanosine + diphosphate [RHEA:63424]
  Function: Guanylyltransferase that catalyzes the activation of (2S)-2-phospholactate (2-PL) as (2S)-lactyl-2-diphospho-5'-guanosine, via the condensation of 2-PL with GTP. It is involved in the biosynthesis of coenzyme F420, a hydride carrier cofactor.
  Evidence for the pathway: by sequence model

Pathway: coenzyme F420 biosynthesis (cofactor biosynthesis) in Haloferax volcanii (strain ATCC 29605 / DSM 3757 / JCM 8879 / NBRC 14742 / NCIMB 2012 / VKM B-1768 / DS2) (Halobacterium volcanii).
